Complex: BUR1-BUR2 kinase complex
Organism: Saccharomyces cerevisiae S288C
Complex Portal accession: CPX-1685
Also called: BUR1-BUR2; BUR kinase complex; BUR1/BUR2

Implicated in transcription elongation. Phosphorylates the UBC2/RAD6 ubiquitin-conjugating enzyme (E2), leading to monoubiquitination of histone H2B, the localization of the PAF1 complex (CPX-1726) to chromatin, and the silencing of telomeric-associated genes. Also required for histone H3 Lys-4 trimethylation. Recruited to the C-terminal repeat domain of the largest subunit of RNA Pol II, RPB1 (P04050), phosphorylated on Ser-5 to augment Ser-2 phosphorylation by the carboxy-terminal domain protein kinase complex (CPX-1710) early in the transcription cycle.

Gene Ontology: transcription, DNA-templated (GO:0006351); cyclin-dependent protein kinase holoenzyme complex (GO:0000307); cyclin-dependent protein serine/threonine kinase activity (GO:0004693); RNA polymerase II CTD heptapeptide repeat kinase activity (GO:0008353); ATP binding (GO:0005524)

Components:
- SGV1 (Serine/threonine-protein kinase BUR1, UniProt P23293)
- BUR2 (Protein BUR2, UniProt Q05949)

EC: 2.7.11.22, 2.7.11.23
Rhea reactions: RHEA:17989, RHEA:46608, RHEA:10216
Evidence: physical interaction evidence used in manual assertion (ECO:0000353); intact:EBI-970113
References: PMID 10982824